CFP: innate immunity interactions
Curated in InnateDB. Organism: Homo sapiens.

- Complex of 103 interactors (physical association). anti bait coimmunoprecipitation, peripheral blood, PMID 22278372